A biochemical reaction

## Equation
L-Asparagine + H2O <=> L-Aspartate + Ammonia

## Compounds
  H2O (C00001, H2O)
  Ammonia (C00014, NH3)
  L-Aspartate (C00049, C4H7NO4)
  L-Asparagine (C00152, C4H8N2O3)

## Substrate-product pairs
  L-Aspartate / L-Asparagine (RC00010)
  Ammonia / L-Asparagine (RC02798)

## Pathways
  Alanine, aspartate and glutamate metabolism (map00250)
  Cyanoamino acid metabolism (map00460)
  Metabolic pathways (map01100)
  Biosynthesis of secondary metabolites (map01110)

This reaction is L-asparagine amidohydrolase.
KEGG reaction R00485

## Enzymes
  asparaginase (EC 3.5.1.1)
  glutamin-(asparagin-)ase (EC 3.5.1.38)
  cyanoalanine nitrilase (EC 3.5.5.4)

## Orthologs
  L-asparaginase (ansA, ansB, K01424): budding yeast ASP1, ASP3-1, ASP3-2, ASP3-3, ASP3-4; E. coli ansA, ansB
  glutamin-(asparagin-)ase (aspQ, ansB, K05597)
  L-asparaginase / beta-aspartyl-peptidase (ASRGL1, iaaA, K13051): human ASRGL1; Arabidopsis ASPGB1, ASPGA1; E. coli iaaA

## Cross-references
  RHEA: 21019
